Regulator: TBP (TATA-box binding protein)
Species: Homo sapiens
Database: CollecTRI2
Regulator class: DNA-binding transcription factor
Content: signed links from curated resources and from text mining of abstracts (ExTRI2); counts in brackets are statements of an increase or a decrease

Activated targets (81):
- ACTB (actin beta): ExTRI2, TFactS; PMID 26824723
- ADA (adenosine deaminase): ExTRI2; PMID 1939199
- ADH1B (alcohol dehydrogenase 1B (class I), beta polypeptide): ExTRI2 (2 up, 0 down); PMID 18250152, 2169444
- AKT3 (AKT serine/threonine kinase 3): ExTRI2 (3 up, 0 down); PMID 38058816
- APOE (apolipoprotein E): ExTRI2; PMID 8621472, 8218418
- ATF7 (activating transcription factor 7): ExTRI2; PMID 18950637
- ATXN7 (ataxin 7): ExTRI2; PMID 15193429, 19595623, 12235815
- BCKDHB (branched chain keto acid dehydrogenase E1 subunit beta): ExTRI2 (2 up, 0 down); PMID 9372921, 8537118, 7687540
- BTAF1 (B-TFIID TATA-box binding protein associated factor 1): ExTRI2; PMID 11585931, 16541100, 9488487
- CCND1 (cyclin D1): ExTRI2 (2 up, 1 down); PMID 22711989, 12569092, 9154827
- CEBPD (CCAAT enhancer binding protein delta): ExTRI2; PMID 17471507
- CIITA (class II major histocompatibility complex transactivator): ExTRI2; PMID 9177216
- CNTN2 (contactin 2): ExTRI2 (2 up, 0 down); PMID 7609077
- CTNNB1 (catenin beta 1): ExTRI2; PMID 20840866
- CYC1 (cytochrome c1): ExTRI2, NTNU Curated; PMID 7991556, 18086892
- CYP11A1 (cytochrome P450 family 11 subfamily A member 1): ExTRI2; PMID 32051875
- CYP17A1 (cytochrome P450 family 17 subfamily A member 1): ExTRI2; PMID 32051875
- CYP1B1 (cytochrome P450 family 1 subfamily B member 1): ExTRI2; PMID 20631054
- DHFR (dihydrofolate reductase): ExTRI2, TFactS (2 up, 0 down); PMID 1820211, 7896826, 10336493
- DNAH8 (dynein axonemal heavy chain 8): ExTRI2; PMID 9488487
- DNTT (DNA nucleotidylexotransferase): ExTRI2 (2 up, 0 down); PMID 7518774, 8086419
- EGFR (epidermal growth factor receptor): ExTRI2; PMID 27028822, 8152794
- EPO (erythropoietin): ExTRI2; PMID 9089389
- EREG (epiregulin): ExTRI2; PMID 15886699
- ESR1 (estrogen receptor 1): ExTRI2; PMID 10438527
- FCGR1A (Fc gamma receptor Ia): ExTRI2 (2 up, 0 down); PMID 12130529, 14734612
- FOS (Fos proto-oncogene, AP-1 transcription factor subunit): ExTRI2, TRRUST, NTNU Curated (3 up, 0 down); PMID 15767669, 2137244
- G6PC1 (glucose-6-phosphatase catalytic subunit 1): ExTRI2; PMID 17158164
- GFAP (glial fibrillary acidic protein): ExTRI2, TFactS; PMID 7964717
- GH1 (growth hormone 1): TFactS, GEREDB; PMID 12878587
- HBB (hemoglobin subunit beta): ExTRI2, GEREDB (2 up, 0 down); PMID 8370527, 1559609, 7499303, 7567458, 10840054, 16858401, 12582249
- HCFC1 (host cell factor C1): ExTRI2; PMID 9632719
- HSD17B3 (hydroxysteroid 17-beta dehydrogenase 3): ExTRI2; PMID 32051875
- HSD3B1 (hydroxy-delta-5-steroid dehydrogenase, 3 beta- and steroid delta-isomerase 1): ExTRI2; PMID 32051875
- HSPA1B (heat shock protein family A (Hsp70) member 1B): ExTRI2; PMID 21705419
- HSPA5 (heat shock protein family A (Hsp70) member 5): ExTRI2 (2 up, 1 down); PMID 22530004, 20004653, 21705419
- IBSP (integrin binding sialoprotein): ExTRI2, GEREDB (5 up, 1 down); PMID 8761475, 7646464, 9084640
- IDE (insulin degrading enzyme): ExTRI2; PMID 22870279
- IFNA1 (interferon alpha 1): ExTRI2; PMID 22685561
- IFNG (interferon gamma): ExTRI2; PMID 31919387
- IGF2 (insulin like growth factor 2): ExTRI2 (2 up, 0 down); PMID 30971498, 9502429
- IGHD (immunoglobulin heavy constant delta): ExTRI2; PMID 8490964
- IL1B (interleukin 1 beta): ExTRI2, GEREDB (2 up, 1 down); PMID 7609733, 17286914, 11823535, 23936458
- INPP5A (inositol polyphosphate-5-phosphatase A): ExTRI2; PMID 32107387
- INS (insulin): ExTRI2, TFactS; PMID 10409662
- JUN (Jun proto-oncogene, AP-1 transcription factor subunit): ExTRI2, GEREDB; PMID 17074809, 21106530
- LGALS1 (galectin 1): ExTRI2; PMID 22224423, 23188830, 19407817, 16977311, 17620414
- LIN28B (lin-28 RNA binding posttranscriptional regulator B): ExTRI2, TRRUST, SIGNOR, DoRothEA_A (6 up, 0 down); PMID 23494474
- MANF (mesencephalic astrocyte derived neurotrophic factor): ExTRI2; PMID 24462098
- MAOA (monoamine oxidase A): ExTRI2 (3 up, 0 down); PMID 25810277
- MBNL3 (muscleblind like splicing regulator 3): ExTRI2; PMID 37314767
- MBP (myelin basic protein): ExTRI2, TFactS, GEREDB (3 up, 0 down); PMID 1698607, 1721839
- METTL3 (methyltransferase 3, N6-adenosine-methyltransferase complex catalytic subunit): ExTRI2 (3 up, 0 down); PMID 32444598, 37482682
- MUC2 (mucin 2, oligomeric mucus/gel-forming): ExTRI2, TFactS; PMID 8218418
- PGR (progesterone receptor): ExTRI2; PMID 23995840
- PMF1 (polyamine modulated factor 1): TFactS, DoRothEA_A; PMID 2153298, 2159384, 9388207
- POLI (DNA polymerase iota): ExTRI2 (2 up, 0 down); PMID 23454483, 1458533, 31732535, 9203586
- POTEF (POTE ankyrin domain family member F): ExTRI2; PMID 26824723
- PTGS2 (prostaglandin-endoperoxide synthase 2): ExTRI2, NTNU Curated (3 up, 0 down); PMID 18204072, 10196169, 24742714
- PXN (paxillin): ExTRI2 (2 up, 0 down); PMID 37314767
- RARB (retinoic acid receptor beta): TFactS, GEREDB; PMID 8971343
- RN7SK (RNA component of 7SK nuclear ribonucleoprotein): ExTRI2; PMID 7891697, 7505670
- RNU6-1 (RNA, U6 small nuclear 1): ExTRI2, NTNU Curated; PMID 1869050, 12711679
- RNU6-2 (RNA, U6 small nuclear 2): ExTRI2; PMID 12711679
- RPL32 (ribosomal protein L32): GEREDB; PMID 1497610
- RPS5 (ribosomal protein S5): ExTRI2; PMID 31277458, 26100014
- SERPINA1 (serpin family A member 1): ExTRI2; PMID 1698607
- SGCA (sarcoglycan alpha): ExTRI2 (2 up, 0 down); PMID 16797743
- SLC2A1 (solute carrier family 2 member 1): ExTRI2; PMID 15808844
- SPTB (spectrin beta, erythrocytic): ExTRI2; PMID 17704132
- STAR (steroidogenic acute regulatory protein): ExTRI2; PMID 32051875
- TAF1C (TATA-box binding protein associated factor, RNA polymerase I subunit C): ExTRI2; PMID 1547496
- TAL2 (TAL bHLH transcription factor 2): ExTRI2; PMID 25482166, 28049897
- TARBP2 (TARBP2 subunit of RISC loading complex): ExTRI2 (2 up, 0 down); PMID 36453846
- TAT (tyrosine aminotransferase): ExTRI2 (4 up, 0 down); PMID 9372921, 9814863, 8764009, 9632719
- TCF4 (transcription factor 4): ExTRI2; PMID 13679048
- TFRC (transferrin receptor): ExTRI2, GEREDB; PMID 17125792
- TNF (tumor necrosis factor): ExTRI2 (3 up, 0 down); PMID 15888088, 14645256, 8621742
- TP53 (tumor protein p53): ExTRI2 (5 up, 2 down); PMID 9007083, 8497252, 18628956, 9257185, 12438576
- UGT1A1 (UDP glucuronosyltransferase family 1 member A1): ExTRI2; PMID 17496722
- VEGFA (vascular endothelial growth factor A): ExTRI2 (3 up, 0 down); PMID 28415573, 27028822

Repressed targets (33):
- NTRK1 (neurotrophic receptor tyrosine kinase 1): ExTRI2 (3 up, 1 down); PMID 19643914, 19656944
- PARK7 (Parkinsonism associated deglycase): ExTRI2; PMID 19014922
- CSF2 (colony stimulating factor 2): ExTRI2 (1 up, 1 down); PMID 18622761, 18252806
- HSPB1 (heat shock protein family B (small) member 1): ExTRI2 (1 up, 1 down); PMID 21705419, 20004653
- MYC (MYC proto-oncogene, bHLH transcription factor): ExTRI2, TRRUST, DoRothEA_A (5 up, 2 down); PMID 7880838, 9797456, 15876353, 20886042, 14506152, 7690963, 17141659
- IGF1R (insulin like growth factor 1 receptor): ExTRI2; PMID 27028822, 17600529
- TEAD1 (TEA domain transcription factor 1): ExTRI2 (0 up, 2 down); PMID 8621623
- CDH2 (cadherin 2): ExTRI2; PMID 18252806
- MMP9 (matrix metallopeptidase 9): ExTRI2 (1 up, 1 down); PMID 24243817
- CDH1 (cadherin 1): ExTRI2; PMID 18567809
- NFYA (nuclear transcription factor Y subunit alpha): ExTRI2; PMID 22530004
- MCL1 (MCL1 apoptosis regulator, BCL2 family member): ExTRI2; PMID 18208354
- CCL2 (C-C motif chemokine ligand 2): ExTRI2; PMID 18252806
- BGLAP (bone gamma-carboxyglutamate protein): ExTRI2, NTNU Curated (1 up, 2 down); PMID 9303434, 9388207
- FUS (FUS DNA/RNA binding protein): TRRUST, DoRothEA_A (0 up, 2 down); PMID 19841068
- SNORA73A (small nucleolar RNA, H/ACA box 73A): ExTRI2; PMID 10207064
- COL6A3 (collagen type VI alpha 3 chain): ExTRI2; PMID 24498316
- CLC (Charcot-Leyden crystal galectin): ExTRI2; PMID 23836882
- MSX1 (msh homeobox 1): ExTRI2; PMID 10215616
- HSPA4 (heat shock protein family A (Hsp70) member 4): ExTRI2; PMID 8218418, 8139922, 8648740
- CCNA2 (cyclin A2): ExTRI2; PMID 22711989
- CXCL8 (C-X-C motif chemokine ligand 8): ExTRI2 (2 up, 2 down); PMID 15615716, 18252806, 17286914, 15489227, 12604342
- ERBB2 (erb-b2 receptor tyrosine kinase 2): ExTRI2, GEREDB (0 up, 2 down); PMID 7721862, 27028822
- HSF1 (heat shock transcription factor 1): ExTRI2; PMID 11005381
- PGP (phosphoglycolate phosphatase): ExTRI2 (0 up, 3 down); PMID 31368499
- HMGB1 (high mobility group box 1): ExTRI2 (1 up, 1 down); PMID 25549101, 30214576
- BCL2 (BCL2 apoptosis regulator): ExTRI2, TRRUST; PMID 11313951
- REST (RE1 silencing transcription factor): ExTRI2; PMID 15197246
- HSPA8 (heat shock protein family A (Hsp70) member 8): ExTRI2 (1 up, 1 down); PMID 22530004, 20004653
- IL6 (interleukin 6): ExTRI2, TRRUST (1 up, 2 down); PMID 9209275, 18252806, 36261009
- SPI1 (Spi-1 proto-oncogene): ExTRI2 (2 up, 1 down); PMID 28572446
- NF1 (neurofibromin 1): ExTRI2, TRRUST, NTNU Curated (1 up, 2 down); PMID 15767669, 19515240
- AGTR2 (angiotensin II receptor type 2): ExTRI2; PMID 23978469

Targets with no sign in the literature, given a positive sign by the database's default rules (136):
- ABCB1 (ATP binding cassette subfamily B member 1): ExTRI2; PMID 31368499, 23133566
- ABCB4 (ATP binding cassette subfamily B member 4): ExTRI2; PMID 31368499
- ABCC2 (ATP binding cassette subfamily C member 2): ExTRI2; PMID 31368499
- ACE (angiotensin I converting enzyme): ExTRI2; PMID 8660377
- ACTA1 (actin alpha 1, skeletal muscle): TFactS
- ACTC1 (actin alpha cardiac muscle 1): TFactS
- ADAM9 (ADAM metallopeptidase domain 9): ExTRI2; PMID 17559644
- ADH1A (alcohol dehydrogenase 1A (class I), alpha polypeptide): TFactS
- ADH1C (alcohol dehydrogenase 1C (class I), gamma polypeptide): TFactS
- AFP (alpha fetoprotein): ExTRI2, TFactS; PMID 15743813
- ALB (albumin): ExTRI2; PMID 36694715
- APP (amyloid beta precursor protein): HTRI, TRRUST, DoRothEA_A; PMID 8015372
- ARG1 (arginase 1): ExTRI2; PMID 15121833
- ASCL3 (achaete-scute family bHLH transcription factor 3): ExTRI2; PMID 35774364
- ASNS (asparagine synthetase (glutamine-hydrolyzing)): ExTRI2; PMID 15385533
- AURKA (aurora kinase A): ExTRI2; PMID 17098936
- BCL2A1 (BCL2 related protein A1): ExTRI2; PMID 12665576
- BDKRB1 (bradykinin receptor B1): ExTRI2, TRRUST; PMID 15705059
- BDP1 (BDP1 general transcription factor IIIB subunit): ExTRI2; PMID 19620725
- CCNB1 (cyclin B1): ExTRI2, TRRUST; PMID 17098936
- CD63 (CD63 molecule): ExTRI2; PMID 37121514
- CD86 (CD86 molecule): ExTRI2; PMID 16712644
- CDKN1A (cyclin dependent kinase inhibitor 1A): ExTRI2, TRRUST, DoRothEA_A; PMID 17996705, 17130157, 36635672, 15280358, 26067234
- CDR1 (cerebellar degeneration related 1): ExTRI2; PMID 37502396
- CDR2 (cerebellar degeneration related protein 2): ExTRI2; PMID 37502396
- CDY2A (chromodomain Y-linked 2A): ExTRI2; PMID 33959695
- CEBPA (CCAAT enhancer binding protein alpha): TFactS
- CLOCK (clock circadian regulator): ExTRI2; PMID 31016616
- COL1A2 (collagen type I alpha 2 chain): TFactS
- COL3A1 (collagen type III alpha 1 chain): ExTRI2; PMID 25768100
- CRP (C-reactive protein): ExTRI2, TRRUST; PMID 18684932
- CSF1 (colony stimulating factor 1): TFactS
- CTSZ (cathepsin Z): ExTRI2; PMID 26574648
- CYP24A1 (cytochrome P450 family 24 subfamily A member 1): TFactS
- DAP (death associated protein): ExTRI2; PMID 26574648
- DBH (dopamine beta-hydroxylase): TFactS
- DEFA1 (defensin alpha 1): ExTRI2; PMID 10569786
- DENND4A (DENN domain containing 4A): ExTRI2; PMID 7880838
- DES (desmin): TFactS
- DIO2 (iodothyronine deiodinase 2): TFactS
- E2F1 (E2F transcription factor 1): ExTRI2, TRRUST; PMID 9400991, 17111193
- EGF (epidermal growth factor): ExTRI2; PMID 8940071
- ELAVL2 (ELAV like RNA binding protein 2): ExTRI2; PMID 37240358
- ELK1 (ETS transcription factor ELK1): ExTRI2; PMID 19620725
- ETS2 (ETS proto-oncogene 2, transcription factor): ExTRI2; PMID 20045441
- FABP4 (fatty acid binding protein 4): ExTRI2; PMID 20194623
- FABP6 (fatty acid binding protein 6): TFactS
- FGF23 (fibroblast growth factor 23): ExTRI2; PMID 15671080
- FGFR2 (fibroblast growth factor receptor 2): ExTRI2; PMID 9018118
- FLT1 (fms related receptor tyrosine kinase 1): ExTRI2; PMID 27028822
- FN1 (fibronectin 1): HTRI, TFactS, DoRothEA_A; PMID 8803927, 1404598, 15608673, 1845987, 2170405, 2542772
- FOXP3 (forkhead box P3): IntAct; PMID 21131965
- GNAI1 (G protein subunit alpha i1): ExTRI2; PMID 12855699
- GNRHR (gonadotropin releasing hormone receptor): TFactS
- GPI (glucose-6-phosphate isomerase): ExTRI2; PMID 36635672
- GRIA1 (glutamate ionotropic receptor AMPA type subunit 1): ExTRI2; PMID 36561136
- GRIN1 (glutamate ionotropic receptor NMDA type subunit 1): ExTRI2; PMID 35774364
- GRM5 (glutamate metabotropic receptor 5): ExTRI2; PMID 36561136
- H2AC11 (H2A clustered histone 11): TFactS
- H2AX (H2A.X variant histone): TFactS
- HBE1 (hemoglobin subunit epsilon 1): ExTRI2; PMID 17704132
- HBG1 (hemoglobin subunit gamma 1): ExTRI2; PMID 11960008, 14645237
- HBZ (hemoglobin subunit zeta): ExTRI2; PMID 33092544
- HLA-DRA (major histocompatibility complex, class II, DR alpha): ExTRI2; PMID 26871568
- HMGCS2 (3-hydroxy-3-methylglutaryl-CoA synthase 2): TFactS
- IFNGR2 (interferon gamma receptor 2): ExTRI2; PMID 21760925
- IGFBP4 (insulin like growth factor binding protein 4): ExTRI2, TRRUST; PMID 11058964
- IL10 (interleukin 10): TFactS
- IL13 (interleukin 13): TFactS
- IL2 (interleukin 2): TFactS
- IL2RA (interleukin 2 receptor subunit alpha): ExTRI2; PMID 23217119, 17336441
- IL5 (interleukin 5): TFactS
- IRF3 (interferon regulatory factor 3): ExTRI2; PMID 31919387
- KDR (kinase insert domain receptor): ExTRI2; PMID 27028822
- KIF14 (kinesin family member 14): ExTRI2; PMID 17962437
- KLF4 (KLF transcription factor 4): ExTRI2; PMID 36635672
- LCP1 (lymphocyte cytosolic protein 1): TFactS
- LEP (leptin): ExTRI2, TFactS; PMID 27667393
- LPL (lipoprotein lipase): TFactS
- LRP2 (LDL receptor related protein 2): ExTRI2, GEREDB; PMID 10799495
- MAGEA1 (MAGE family member A1): ExTRI2; PMID 25363021
- MAZ (MYC associated zinc finger protein): ExTRI2; PMID 16934159
- MB (myoglobin): ExTRI2, TFactS; PMID 8877797
- MDM2 (MDM2 proto-oncogene): ExTRI2; PMID 21556531
- MELTF (melanotransferrin): ExTRI2; PMID 10666281, 14517094
- MIP (major intrinsic protein of lens fiber): TFactS
- MIR17HG (miR-17-92a-1 cluster host gene): ExTRI2; PMID 19696742
- MMP12 (matrix metallopeptidase 12): ExTRI2; PMID 32033288
- MMP13 (matrix metallopeptidase 13): TFactS
- MT1A (metallothionein 1A): TFactS
- MTOR (mechanistic target of rapamycin kinase): ExTRI2; PMID 38058816
- MYB (MYB proto-oncogene, transcription factor): ExTRI2; PMID 29316427
- MYF6 (myogenic factor 6): TFactS
- MYOD1 (myogenic differentiation 1): ExTRI2; PMID 21357673
- MYOG (myogenin): TFactS
- NFKBIA (NFKB inhibitor alpha): ExTRI2; PMID 18204072
- NLGN3 (neuroligin 3): ExTRI2; PMID 21615902
- NOS1 (nitric oxide synthase 1): ExTRI2; PMID 35774364
- NR0B2 (nuclear receptor subfamily 0 group B member 2): TFactS
- NR3C1 (nuclear receptor subfamily 3 group C member 1): ExTRI2; PMID 15545613, 21760925
- PDYN (prodynorphin): ExTRI2; PMID 25177835
- PPARA (peroxisome proliferator activated receptor alpha): ExTRI2; PMID 25980933
- PPBP (pro-platelet basic protein): TRRUST; PMID 7958954
- PRL (prolactin): TFactS
- RBP2 (retinol binding protein 2): TFactS
- REN (renin): ExTRI2; PMID 9690204
- RET (ret proto-oncogene): ExTRI2; PMID 24794774
- RHO (rhodopsin): TFactS
- S100A4 (S100 calcium binding protein A4): ExTRI2; PMID 19635797
- SCGB1A1 (secretoglobin family 1A member 1): ExTRI2; PMID 8887668, 8065353
- SERPINE1 (serpin family E member 1): TFactS
- SHANK3 (SH3 and multiple ankyrin repeat domains 3): ExTRI2; PMID 21615902
- SHBG (sex hormone binding globulin): ExTRI2; PMID 9852068
- SHOX (SHOX homeobox): ExTRI2; PMID 33959695
- SLC26A3 (solute carrier family 26 member 3): ExTRI2; PMID 8537118
- SLC6A6 (solute carrier family 6 member 6): ExTRI2; PMID 12908596
- SLTM (SAFB like transcription modulator): ExTRI2; PMID 27028822
- SRSF2 (serine and arginine rich splicing factor 2): TFactS
- TAS2R64P (taste 2 receptor member 64, pseudogene): ExTRI2; PMID 11158325
- TBP (TATA-box binding protein): NTNU Curated; PMID 9013645
- TBPL1 (TATA-box binding protein like 1): ExTRI2; PMID 30890736
- TERT (telomerase reverse transcriptase): ExTRI2; PMID 17967894
- THBS1 (thrombospondin 1): TFactS
- TMPRSS2 (transmembrane serine protease 2): ExTRI2; PMID 22174411
- TNFSF11 (TNF superfamily member 11): ExTRI2; PMID 15601870
- TNNI2 (troponin I2, fast skeletal type): ExTRI2; PMID 36635672
- TPI1 (triosephosphate isomerase 1): ExTRI2; PMID 25093109, 27667393, 2243103, 24616209
- TSN (translin): ExTRI2; PMID 23326574
- UBE2C (ubiquitin conjugating enzyme E2 C): ExTRI2; PMID 21556051
- UBTF (upstream binding transcription factor): ExTRI2; PMID 11916260
- USF1 (upstream transcription factor 1): GEREDB; PMID 8349634
- VN1R17P (vomeronasal 1 receptor 17 pseudogene): ExTRI2; PMID 29455414
- VWF (von Willebrand factor): ExTRI2; PMID 24885696
- YY1 (YY1 transcription factor): ExTRI2; PMID 12573593
- ZFY (zinc finger protein Y-linked): ExTRI2; PMID 33959695
- ZNF76 (zinc finger protein 76): ExTRI2; PMID 16337145
